MetaCyc pathway: tetrahydroxyxanthone biosynthesis (from benzoate)

5 reactions in ModelSEED biochemistry, ordered through shared intermediates.

1. rxn01035 | benzoate:CoA ligase (AMP-forming) | ATP + CoA + Benzoate <=> PPi + AMP + Benzoyl-CoA | EC 6.2.1.25; dG'0 -2.8 +/- 0.4 kcal/mol (eQuilibrator)
2. rxn01770 | Malonyl-CoA:3-hydroxybenzoyl-CoA malonyltransferase | 3 H+ + 3 Malonyl-CoA + Benzoyl-CoA => 4 CoA + 3 CO2 + 2,4,6-Trihydroxybenzophenone | EC 2.3.1.151, 2.3.1.220
3. rxn24298 | RXN-7482.c | NADPH + O2 + H+ + 2,4,6-Trihydroxybenzophenone => H2O + NADP + 2,3',4,6-Tetrahydroxybenzophenone
4. rxn24299 | RXN-7483.c | NADPH + O2 + 2,3',4,6-Tetrahydroxybenzophenone => 2 H2O + NADP + Gentisein
5. rxn24301 | RXN-7485.c | NADPH + O2 + Gentisein => H2O + NADP + Norathyriol

Classes: Xanthone Biosynthesis; Secondary Metabolite Biosynthesis

Contained in: superpathway of tetrahydroxyxanthone biosynthesis

Contains: benzoate degradation II (aerobic and anaerobic)